The Translocon-associated Protein Subunit beta (TPS-Beta) Family (TC 8.A.191)

Transporter Classification Database family. Class 8: Accessory Factors Involved in Transport; subclass 8.A: Auxiliary transport proteins.

The Translocon-associated Protein Subunit beta (TPSβ) Family The translocon-associated protein (TRAP) subunit, beta (TPSβ) family includes the SSR2 protein of 183 aas and 2 TMSs at the N- and C-termini of the protein. TRAP proteins are parts of a complex whose function is to bind calcium to the ER membrane and thereby regulate the retention of ER resident proteins. It is an SRP-dependent cotranslational protein, targeting its substrates to the membrane (Chen et al. 2022). Signal Sequence Receptor Subunit 2 (SSR2) is a key endoplasmic reticulum gene involved in protein folding and processing. It is upregulated in several cancers, and the expression of the SSR2 gene in hepatocellular carcinoma (HCC) tissues has been noted. The expression of SSR2 is increased in HCC tissues, and SSR2 expression is associated with several clinical characteristics. SSR2 is probably involved in signalling pathways related to the G2/M checkpoint, passive transmembrane transporter activity, and ncRNA metabolic process. SSR2 knockdown inhibits cell proliferation, migration and invasive ability and promoted apoptosis and cell cycle arrest in vitro. Moreover, downregulation of SSR2 also repressed the growth of HepG2 cells in vivo, suggesting that the SSR2 gene is an oncogene in HCC (Chen et al. 2022).